POPDC2 (popeye domain containing 2)
Signalling relations curated in SPIKE. Organism: Homo sapiens.

- Interacts with: BTG2 (Y2H) [PMID 18337750]